Pathway: riboflavin biosynthesis
Organism: Pseudomonas putida (strain GB-1)

Class: Cofactor biosynthesis

Sub-pathway: 5-amino-6-(D-ribitylamino)uracil from GTP
Step 1 of 4: GTP cyclohydrolase-2, gene ribA (PputGB1_0568), UniProt B0KL75, EC 3.5.4.25
  GTP + 4 H2O = 2,5-diamino-6-hydroxy-4-(5-phosphoribosylamino)-pyrimidine + formate + 2 phosphate + 3 H(+) [RHEA:23704]
  Cofactors: Zn(2+)
  Evidence for the pathway: by sequence model

Sub-pathway: riboflavin from 2-hydroxy-3-oxobutyl phosphate and 5-amino-6-(D-ribitylamino)uracil
Step 1 of 2: 6,7-dimethyl-8-ribityllumazine synthase, gene ribH (PputGB1_0563), UniProt B0KL70, EC 2.5.1.78
  (2S)-2-hydroxy-3-oxobutyl phosphate + 5-amino-6-(D-ribitylamino)uracil = 6,7-dimethyl-8-(1-D-ribityl)lumazine + phosphate + 2 H2O + H(+) [RHEA:26152]
  Evidence for the pathway: by sequence model
